sulfate(out) + succinate(in) = sulfate(in) + succinate(out)
Rhea reaction RHEA:73411

Left side:
- sulfate (outside): CHEBI:16189; formula O4S, charge -2; SMILES O=S(=O)([O-])[O-]
- succinate [succinate(2−)] (inside): CHEBI:30031; formula C4H4O4, charge -2; SMILES O=C([O-])CCC(=O)[O-]
Right side:
- sulfate (inside): CHEBI:16189; formula O4S, charge -2; SMILES O=S(=O)([O-])[O-]
- succinate [succinate(2−)] (outside): CHEBI:30031; formula C4H4O4, charge -2; SMILES O=C([O-])CCC(=O)[O-]
Reaction SMILES (left to right): O=S(=O)([O-])[O-].O=C([O-])CCC(=O)[O-]>>O=S(=O)([O-])[O-].O=C([O-])CCC(=O)[O-]
Status: approved, transport across a membrane, chemically balanced.
Specific form of: a dicarboxylate(in) + sulfate(out) = a dicarboxylate(out) + sulfate(in) (RHEA:76595)

Enzymes curated in Swiss-Prot (11 proteins, 6 organisms):
- Homo sapiens (Human): SLC25A14, Brain mitochondrial carrier protein 1 (O95258; experimental; PMID:31356773); SLC25A30, Kidney mitochondrial carrier protein 1 (Q5SVS4; experimental; PMID:31356773); SLC25A10, Mitochondrial dicarboxylate carrier (Q9UBX3; experimental; PMID:38780415)
- Macaca fascicularis (Crab-eating macaque) (Cynomolgus monkey): SLC25A30, Kidney mitochondrial carrier protein 1 (Q8HXE3; by similarity)
- Mus musculus (Mouse): Slc25a30, Kidney mitochondrial carrier protein 1 (Q9CR58; by similarity); Slc25a10, Mitochondrial dicarboxylate carrier (Q9QZD8; by similarity); Slc25a14, Brain mitochondrial carrier protein 1 (Q9Z2B2; by similarity)
- Rattus norvegicus (Rat): Slc25a10, Mitochondrial dicarboxylate carrier (O89035; by similarity); Slc25a30, Kidney mitochondrial carrier protein 1 (Q5PQM9; by similarity)
- Xenopus laevis (African clawed frog): slc25a30, Kidney mitochondrial carrier protein 1 (Q6GQ22; by similarity)
- Xenopus tropicalis (Western clawed frog) (Silurana tropicalis): slc25a30, Kidney mitochondrial carrier protein 1 (Q5XGI1; by similarity)

Literature: PMID:31356773
